A KEGG ortholog group

[Pathways]
- Neuroactive ligand-receptor interaction (map04080)
- Neuroactive ligand signaling (map04082)

[Functional classification]
- KEGG Orthology (KO) > Brite Hierarchies > Protein families: signaling and cellular processes > Ion channels
- Ion channels > Ligand-gated channels > Glycine

Name of this ortholog: glycine receptor alpha-3
KEGG ortholog K05195
Symbol: GLRA3

[Genes in model organisms]
- Homo sapiens (human): GLRA3
- Mus musculus (house mouse): Glra3
- Rattus norvegicus (rat): Glra3
- Danio rerio (zebrafish): glra3

[Cross-references]
- GO: 0016934 0022824
- TC: 1.A.9.3

[References]
- Nikolic Z et al. The human glycine receptor subunit alpha3. Glra3 gene structure, chromosomal localization, and functional characterization of alternative transcripts. J Biol Chem 273:19708-14 (1998) PMID:9677400
